The Particulate Methane Monooxygenase (pMMO) Family (TC 9.B.280)
============================================================

Transporter Classification Database family. Class 9: Incompletely Characterized Transport Systems; subclass 9.B: Putative transport proteins.

The Particulate Methane Monooxygenase (pMMO) Family pMMO is a copper-dependent, integral membrane metalloenzyme complex of three subunits that converts methane to methanol in methanotrophic bacteria. pMMOs from Methylococcus (Mcc.) capsulatus (Bath) and Methylomicrobium (Mm.) alcaliphilum 20Z have have been reconstituted into bicelles without substantial alterations in the copper content or copper electronic structure. A 2.7 Å crystal structure of pMMO from Mm. alcaliphilum 20Z revealed a mononuclear copper center in the PmoB subunit and indicated that the transmembrane PmoC subunit may be conformationally flexible. Extended X-ray absorption fine structure (EXAFS) analysis of this pMMO were consistent with the observed monocopper center in the PmoB subunit (Ro et al. 2018).